2,5,2',5'-tetrachlorobiphenyl
Homo sapiens, Comparative Toxicogenomics Database, MeSH C009407

2,5,2',5'-tetrachlorobiphenyl analog results in decreased expression of mRNA:
- ABCA10, ABCG2, ACTG2, ADAM8, ADAMTS14, ADCY4, ALG14, ALPL, APCDD1L, APCDD1L-DT, AVIL, BEX1, C16orf89, CCDC190, CCL11, CCL2, CCL7, CCNJL, CD83, CDK18, CDKN1C, CHI3L1, CLCA2, CLEC2D, CLIC2, CLMN, COCH, COL7A1, COLEC12, COMTD1, DNER, DNM1P51, DPF3, DPT, EGR1, F2RL1, FAM229A, FER1L6, FHDC1, FNDC5, FRMPD4, GALNT16, HES1, HHAT, HOXB-AS1, IGFBP2, IL1A, IL34, ITGA7, KCNIP3, KIAA0408, KIF5A, KRT14, KRT15, KRT34, LDB3, LIF, LINC00106, LINC01085, LRRC15, LTF, MACC1, MAMDC4, MCF2L, MCOLN3, MCTP1, MEF2B, MIAT, MICAL1, MLPH, MMP1, MRAP2, MXRA5, NFATC2, NFE2, NPTX1, NPTXR, NR4A3, NXF3, OASL, PCDH10, PCDHGA4, PCDHGB2, PKNOX2, PLA2G6, PLEKHA6, PLS1, POM121L9P, PPP4R4, PSD, PVRIG2P, QRICH2, RASGRP1, RASSF2, REPS2, RIMS1, RIPOR3, ROBO4, RPL22P1, RPS6KA5, RRAD, SAMD3, SAPCD1, SCN3A, SCUBE3, SECTM1, SERTAD4, SLC13A4, SLC23A3, SLC28A3, SPTBN5, STEAP1B, STX1B, TGM2, TMEM119, TNFRSF11A, UCN2, VAT1L, WNT5B, WWC1, YJEFN3, ZNF154, ZNF551, ZNF671 (PMID 36804509)

2,5,2',5'-tetrachlorobiphenyl results in increased expression of mRNA:
- ACKR3, AFAP1L1, AVPI1, BARD1, BBS12, BCYRN1, BMP6, BOLA1, CARD16, CCL11, CD200, CEACAM19, CHRDL2, CLDN1, CRLF1, CSGALNACT1, CXCL1, CXCL3, CXCL6, CXCL8, DAW1, DCLRE1C, DNER, DUSP4, EPB41L1, ESM1, F2RL1, FAM167A, FARS2, FBXL2, FGF7, FNDC1, FZD8, GDF15, GK, GNG11, HAS2, HECW2, HES1, HHIP, HHIP-AS1, HK2, HMOX1, IKBKB, IMMP2L, INSYN2B, LINC02604, LRTOMT, MAL2, MED31, METTL18, MME, MMP1, NEGR1, NR3C2, P4HA3, PACC1, PAPPA, PAX8, PC, PDE4D, PDE7B, PI16, PID1, PKD1P6, PPP1R3B, PTGES, PTGS1, RAB27B, SCG2, SEMA3F, SIK1, SLC22A15, SLC3A2, SMOX, SNX8, SPP1, SRR, STAMBPL1, STC1, SULT1E1, TENM2, TFPI2, TGM2, TM4SF1, TMEM38B, TNC, TRIB3, TRIM62, UNC5B, UVSSA, VLDLR, VPS33B, WHRN, ZBTB14, ZSWIM7 (PMID 36804509)
- ACADS, CDK2, CKAP5, CLOCK, CYP1A2, FLT4, GSTP1, HSP90AB1, IKBKE, IL12A, IL1RN, LDHA, LPL, MRAS, MXD1, PLCB1, REL, SLC7A4 (PMID 21703328)
- MIR1537 (PMID 26252056)

2,5,2',5'-tetrachlorobiphenyl analog results in increased expression of mRNA:
- AADAC, ACTC1, ACVRL1, ADA2, ADGRD1, ADH1B, ADHFE1, ATP2A1-AS1, ATP6AP1L, B3GALT2, BCDIN3D-AS1, C10orf90, C16orf89, C19orf33, CAVIN2, CD34, CDH6, CHN2, CKB, CLDN4, COLQ, COMP, CPXM1, CRLF1, CSMD2, CYGB, CYS1, DDIT4L, DLGAP1, DTX4, ELN, EMCN, ERBB3, FAM43B, FAT3, FGL2, FKBP9P1, FRMD3, G0S2, GPC4, GPX3, GREM2, GUCY1A2, HTR2A, ID4, IFITM10, IGSF10, IL26, IL7, KCNQ3, LDHD, LINC02593, LMO2, METTL24, MEX3B, MYCT1, MYO16, NMU, NPAS1, NXPH2, OLFM1, OPCML, P3H2, PALM, PCSK9, PDE1A, PDE4D, PDZD7, PENK, PI16, PLCE1-AS1, PLIN2, PPP1R14C, PPP1R26-AS1, PTCHD4, PTGER3, PTGES, PTPRU, PTPRZ1, RIMS4, RPL17-C18orf32, SAA1, SAMD11, SBSPON, SCAND3, SEMA4G, SIPA1L2, SLC16A14, SLC25A34, SMAD6, SPACA6-AS1, SPOPL, SPRY1, STMN2, SULT1E1, SYT15, TDRD9, TENM2, THBD, THRB, TM6SF1, TMEM187, TMEM220-AS1, TMEM233, TMEM92, TRIM29, TRPM3, XPNPEP2, ZNF667-AS1 (PMID 36804509)

2,5,2',5'-tetrachlorobiphenyl results in decreased expression of mRNA:
- AADAC, ABCC3, ACAA2, ACADVL, ACBD7, ACSS1, AFG3L1P, ALDH1A3, ANGPTL4, ARHGAP39, C16orf89, CCNL1, CD14, CDK5R1, CFI, CHI3L1, COLEC12, CPA4, CPEB3, CPT1A, CYP26B1, DEPP1, DHRS3, ECH1, EDN1, EPHB6, FMN2, GABRE, GUSBP9, HAND2, HELZ2, HOXB6, CILK1, IFIH1, IFIT3, IL34, KCND3, KCNQ3, KCNS2, KLF11, LXN, MEF2C, IRAG1, NEAT1, NEK8, NMT2, NMU, NPIPB3, NSUN5P2, OSR2, OXTR, PASK, PDE5A, PGGHG, PIGN, PLA2G4B, PLAT, PLIN2, PLK2, POLD1, POP1, PPP1R13B, RAD54L, RARRES1, RECQL5, RGS7BP, RHOBTB1, RIPOR3, SBSPON, SDHAP3, SELPLG, SERPINB2, SFI1, SFRP4, SHISA3, SLC25A20, SLC2A12, SLC9A3-AS1, SPACA6, STAG3L3, STEAP4, STRA6, TACC2, TAF1C, TENM3-AS1, TEPSIN, TMEM135, TNFRSF25, TRHDE, TRHDE-AS1, TRIM52, USP53, VASH1, WASH4P, WNT2B, XAF1 (PMID 36804509)

2,5,2',5'-tetrachlorobiphenyl affects the expression of mRNA:
- ACADS, ADIPOQ, APOE, F2, FOXA3, IGF1R, IL2, NFIX, ORM1, SMARCB1 (PMID 21703328)

2,5,2',5'-tetrachlorobiphenyl results in increased expression of protein:
- BECN1, MTOR, SQSTM1, ULK1 (PMID 29518472)

2,5,2',5'-tetrachlorobiphenyl results in increased activity of protein:
- NR1I3 (PMID 26231822)
- NR3C1 (PMID 21782008)
- PARP1 (PMID 19433264)

2,5,2',5'-tetrachlorobiphenyl results in decreased phosphorylation of protein:
- MAPK1, MAPK3 (PMID 19751709)

2,5,2',5'-tetrachlorobiphenyl results in increased cleavage of protein:
- MAP1LC3B (PMID 29518472)

2,5,2',5'-tetrachlorobiphenyl results in increased phosphorylation of protein:
- MDM2 (PMID 19751709)

Interactions in context:
- 2,5,2',5'-tetrachlorobiphenyl inhibits the reaction [Dihydrotestosterone results in increased activity of AR protein] (PMID 21357386)
- 3-methyladenine inhibits the reaction [2,5,2',5'-tetrachlorobiphenyl results in increased expression of BECN1 protein] (PMID 29518472)
- Sirolimus promotes the reaction [2,5,2',5'-tetrachlorobiphenyl results in increased expression of BECN1 protein] (PMID 29518472)
- CYP1A1 protein affects the susceptibility to 2,5,2',5'-tetrachlorobiphenyl (PMID 27913846)
- CYP1A2 protein affects the susceptibility to 2,5,2',5'-tetrachlorobiphenyl (PMID 27913846)
- CYP1B1 protein affects the susceptibility to 2,5,2',5'-tetrachlorobiphenyl (PMID 27913846)
- CYP2A6 protein results in increased hydroxylation of 2,5,2',5'-tetrachlorobiphenyl (PMID 39136732)
- [SULT1A1 protein co-treated with CYP2E1 protein] results in increased susceptibility to 2,5,2',5'-tetrachlorobiphenyl (PMID 27913846)
- [[SULT1A1 protein co-treated with CYP2E1 protein] results in increased susceptibility to 2,5,2',5'-tetrachlorobiphenyl] which results in increased mutagenesis of HPRT1 gene (PMID 27913846)
- [POR protein co-treated with CYP3A4 protein] affects the susceptibility to 2,5,2',5'-tetrachlorobiphenyl (PMID 27913846)
- [2,5,2',5'-tetrachlorobiphenyl co-treated with gamma-Aminobutyric Acid] binds to and results in increased activity of [GABRA1 protein binds to GABRB2 protein binds to GABRG2 protein] (PMID 20819908)
- 3-methyladenine inhibits the reaction [2,5,2',5'-tetrachlorobiphenyl results in increased cleavage of MAP1LC3B protein] (PMID 29518472)
- Sirolimus promotes the reaction [2,5,2',5'-tetrachlorobiphenyl results in increased cleavage of MAP1LC3B protein] (PMID 29518472)
- 3-methyladenine inhibits the reaction [2,5,2',5'-tetrachlorobiphenyl results in increased expression of MTOR protein] (PMID 29518472)
- Sirolimus inhibits the reaction [2,5,2',5'-tetrachlorobiphenyl results in increased expression of MTOR protein] (PMID 29518472)
- 2,5,2',5'-tetrachlorobiphenyl inhibits the reaction [Budesonide results in increased activity of NR3C1 protein] (PMID 21782008)
- [2,5,2',5'-tetrachlorobiphenyl results in increased activity of PARP1 protein] which results in decreased abundance of NAD (PMID 19433264)
- 2,5,2',5'-tetrachlorobiphenyl affects the localization of and results in increased phosphorylation of PLA2G4A protein (PMID 16290172)
- 3-methyladenine inhibits the reaction [2,5,2',5'-tetrachlorobiphenyl results in increased expression of SQSTM1 protein] (PMID 29518472)
- Sirolimus promotes the reaction [2,5,2',5'-tetrachlorobiphenyl results in increased expression of SQSTM1 protein] (PMID 29518472)
- [Industrial Waste results in increased abundance of 2,5,2',5'-tetrachlorobiphenyl] which results in decreased expression of THRB mRNA (PMID 31454572)
- Sirolimus promotes the reaction [2,5,2',5'-tetrachlorobiphenyl results in increased expression of ULK1 protein] (PMID 29518472)

Effects on cell and tissue processes:
- 1-aminobenzotriazole inhibits the reaction [[[SULT1A1 protein co-treated with CYP2E1 protein] results in increased susceptibility to 2,5,2',5'-tetrachlorobiphenyl] which results in increased chromosome segregation], in Lung, Fibroblasts, Cell Line (PMID 27913846)
- [CYP1A1 protein affects the susceptibility to 2,5,2',5'-tetrachlorobiphenyl] which results in increased chromosome segregation, in Lung, Fibroblasts, Cell Line (PMID 27913846)
- [CYP1A2 protein affects the susceptibility to 2,5,2',5'-tetrachlorobiphenyl] which results in increased chromosome segregation, in Lung, Fibroblasts, Cell Line (PMID 27913846)
- [CYP1B1 protein affects the susceptibility to 2,5,2',5'-tetrachlorobiphenyl] which results in increased chromosome segregation, in Lung, Fibroblasts, Cell Line (PMID 27913846)
- [[POR protein co-treated with CYP3A4 protein] affects the susceptibility to 2,5,2',5'-tetrachlorobiphenyl] which results in increased chromosome segregation, in Lung, Fibroblasts, Cell Line (PMID 27913846)
- [[SULT1A1 protein co-treated with CYP2E1 protein] results in increased susceptibility to 2,5,2',5'-tetrachlorobiphenyl] which results in increased chromosome segregation, in Lung, Fibroblasts, Cell Line (PMID 27913846)
- 2,5,2',5'-tetrachlorobiphenyl results in increased negative regulation of autophagosome maturation, in Hepatocytes, Cell Line (PMID 29518472)
- [2,5,2',5'-tetrachlorobiphenyl results in increased negative regulation of autophagosome maturation] which results in decreased degradation of SQSTM1 protein, in Hepatocytes, Cell Line (PMID 29518472)
- 2,5,2',5'-tetrachlorobiphenyl results in increased negative regulation of cell population proliferation, in Hepatocytes, Cell Line (PMID 29518472)
- 3-methyladenine inhibits the reaction [2,5,2',5'-tetrachlorobiphenyl results in increased negative regulation of cell population proliferation], in Hepatocytes, Cell Line (PMID 29518472)
- Sirolimus promotes the reaction [2,5,2',5'-tetrachlorobiphenyl results in increased negative regulation of cell population proliferation], in Hepatocytes, Cell Line (PMID 29518472)
- 2,5,2',5'-tetrachlorobiphenyl results in increased positive regulation of apoptotic process, in Hepatocytes, Cell Line (PMID 29518472)
- 3-methyladenine inhibits the reaction [2,5,2',5'-tetrachlorobiphenyl results in increased positive regulation of apoptotic process], in Hepatocytes, Cell Line (PMID 29518472)
- Sirolimus promotes the reaction [2,5,2',5'-tetrachlorobiphenyl results in increased positive regulation of apoptotic process], in Hepatocytes, Cell Line (PMID 29518472)
- 2,5,2',5'-tetrachlorobiphenyl results in increased positive regulation of autophagosome assembly, in Hepatocytes, Cell Line (PMID 29518472)
- 3-methyladenine inhibits the reaction [2,5,2',5'-tetrachlorobiphenyl results in increased positive regulation of autophagosome assembly], in Hepatocytes, Cell Line (PMID 29518472)
- Sirolimus promotes the reaction [2,5,2',5'-tetrachlorobiphenyl results in increased positive regulation of autophagosome assembly], in Hepatocytes, Cell Line (PMID 29518472)
- [[Polychlorinated Biphenyls results in increased abundance of 2,5,2',5'-tetrachlorobiphenyl] which results in increased expression of KRT18 protein] which results in increased positive regulation of cell death, in Liver, Hepatocytes (PMID 29684222)
- 2,5,2',5'-tetrachlorobiphenyl results in increased positive regulation of reactive oxygen species biosynthetic process, in Hepatocytes, Cell Line (PMID 29518472)
- Sirolimus promotes the reaction [2,5,2',5'-tetrachlorobiphenyl results in increased positive regulation of reactive oxygen species biosynthetic process], in Hepatocytes, Cell Line (PMID 29518472)
- 2,5,2',5'-tetrachlorobiphenyl results in increased positive regulation of superoxide dismutase activity, in Hepatocytes, Cell Line (PMID 29518472)
- Sirolimus inhibits the reaction [2,5,2',5'-tetrachlorobiphenyl results in increased positive regulation of superoxide dismutase activity], in Hepatocytes, Cell Line (PMID 29518472)
- 2,5,2',5'-tetrachlorobiphenyl results in increased production of molecular mediator of immune response, in Blood (PMID 18995849)
- [[Polychlorinated Biphenyls results in increased abundance of 2,5,2',5'-tetrachlorobiphenyl] which results in increased cleavage of KRT18 protein] which affects regulation of apoptotic process, in Liver, Hepatocytes (PMID 29684222)
